MNXR178550: glucosyltransferase

Reaction: 3-rha-gal-glc soyasapogenol B = soyasapogenol B
Not balanced or not checked.
Compounds:
- 3-rha-gal-glc soyasapogenol B (MNXM484557; seedM:cpd28852)
- soyasapogenol B (MNXM731991; seedM:cpd28844)
EC numbers: 2.4.-.-

The same reaction in each source database:
- ModelSEED rxn28830 (glucosyltransferase; RXN2GG-5321.c): soyasapogenol B = 3-rha-gal-glc soyasapogenol B
